Caption: Examples of therapeutic strategies targeting cell-cell interactions in disease. In tumor immunology, cancer cells employ various interactions to evade immune surveillance: (1) expression of immune checkpoint molecules induces T cell exhaustion [63]; (2) interaction with macrophages via CD47 delivers a ‘don’t eat me’ signal [64]. Therapeutic strategies include: (1) antibody blockade of these interactions [63,64]; (2) enforced proximity between T cells and tumor cells using T cell engagers [65] or Multi-TACs [66] to promote cytotoxicity; (3) adoptive transfer of gene-edited T cells expressing CARs or tumor-specific TCRs [64]; and (4) tumor vaccination to enhance antigen presentation [67]. In autoimmune diseases, multiple interactions contribute to pathogenesis: (1) antigen-presenting cells (APCs), stromal cells, and B cells present self-antigens and activate autoreactive T cells via co-stimulatory receptors [68]; (2) autoreactive B cells secrete inflammatory cytokines and autoantibodies [68]. Therapeutic interventions include: (1) antibody blockade of co-stimulatory pathways [69]; (2) cytokine or cytokine receptor neutralization [70]; (3) depletion of B cells through antibody-dependent mechanisms [68]; (4) targeting stromal and B cells using T cell engagers (TCEs) or CAR-T cells [68], and suppressing APC or T cell activity via adoptive Treg transfer [71]. In neurodegenerative diseases, pathological interactions include: (1) proinflammatory crosstalk between microglia and astrocytes [72]; (2) activation of astrocytes by T helper 1 (TH1), T helper 17 (TH17) or cytotoxic T lymphocytes (CTLs) [73]; (3) complement-mediated synapse loss via C1q–C3 signaling from activated microglia; (4) propagation of pathogenic proteins through tunneling nanotubes and exosomes between neurons [74]. Potential therapies involve: (1) blockade the cytokine network [72] or the C1q–C3 signaling pathway by antibodies [75]; (2) induction of induced regulatory T cells (iTregs) via low-dose IL-2 or oral tolerance strategies [73]; and (3) adoptive transfer of Tregs or CAR-Tregs to mitigate CNS inflammation [73]
Paper: Molecular tools for decoding multicellular systems: from mechanisms to medicine. Jie P Li, et al. Natl Sci Rev. 2025 Dec;12(12). PMC12713641, F6
Pathway figure: Examples of therapeutic strategies targeting cell-cell interactions in disease
